Pathway figure: Intracellular pathway associated with IGF1R activation
Paper: The GH-IGF-SST system in hepatocellular carcinoma: biological and molecular pathogenetic mechanisms and therapeutic targets. Claudia Pivonello, et al. Infect Agent Cancer. 2014;9:27-27. PMC4164328, Figure 3
Possible Homo sapiens genes, matched automatically to the figure's text: INS, IGF1, IGF2, IGF1R, IGF2R, MTOR

Caption: Intracellular pathway associated with IGF1R activation. IGF1R activation by INS, IGF1 and IGF2, leads to autophosphorylation on tyrosines 1131, 1135 and 1136 in the kinase domain, followed by recruitment of specific docking intermediates, such as members of the IRS family (IRS-1, IRS-2, IRS-3, IRS-4). This molecule link the IGF1R to diverse signalling pathways, allowing the induction of growth, transformation, differentiation and protection against apoptosis, primarily through the activation of the PI3K/Akt/mTOR and the Ras GTPase/Raf-1 (Raf)/Mek (MAPK)/Erk (ERK1/2) signalling pathways.
